Protein: SH3GLB1 (SH3 domain containing GRB2 like, endophilin B1)
Species: Homo sapiens
Database: PhosphoSitePlus regulatory sites
Protein type: Apoptosis; Autophagy; EC 2.3.1.-; Mitochondrial; Transferase
UniProt: Q9Y371

Modified sites with a known effect (2):
- Y80 phosphorylation: ARIEEFVyEKLDRKA | domain BAR | function: molecular association, regulation | process: apoptosis, inhibited | protein binding: BAX (disrupted) | PMID 18474606
- T145 phosphorylation: TSALNFLtPLRNFIE | domain BAR | function: receptor internalization, inhibited | process: autophagy, inhibited; endocytosis, inhibited | PMID 27715385
